EC 2.7.7.81: pseudaminic acid cytidylyltransferase

Class: Transferases (EC 2.-.-.-) > Transferring phosphorus-containing groups (EC 2.7.-.-) > Nucleotidyltransferases (EC 2.7.7.-)
Reaction catalysed:
- pseudaminate + CTP = CMP-pseudaminate + diphosphate
Rhea reactions: pseudaminate + CTP = CMP-pseudaminate + diphosphate (RHEA:32083)
Cofactors recorded on its proteins: Mg(2+) (3)

Swiss-Prot proteins (3 in 3 organisms):
- Campylobacter jejuni subsp. jejuni serotype O:2 (strain ATCC 700819 / NCTC 11168): pseF (Q0P8U6)
- Campylobacter jejuni subsp. jejuni serotype O:23/36 (strain 81-176): pseF (Q2M5Q2)
- Helicobacter pylori (strain ATCC 700392 / 26695) (Campylobacter pylori): HP_0326 (O25093)
